Intracellular demand in Plasmodium berghei
Subsystem of iAM_Pb448, a genome-scale metabolic model of Plasmodium berghei. It holds 9 reactions.
The model file names no subsystems; reactions are grouped by the subsystem or pathway that their identifiers have in BiGG, VMH, KEGG or MetaCyc, so a group may be only a fragment of its pathway.

Boundary reactions, lysosome, leaves the system: Hemozoin.

Boundary reactions, cytosol, leaves the system: Glycolaldehyde; 5-Methylthio-5-deoxy-D-ribose 1-phosphate; L-Homocysteine; 5-Oxopentanoate; L Saccharopine; Phosphatidylinositol 3,4,5-trisphosphate(plasmodium,C16:0,C18:1); 1D myo Inositol 1 3 4 5 6 pentakisphosphate; Phosphatidylinositol 3,4,5-trisphosphate(plasmodium,C18:0,C18:1).